MET7 (SGD:S000005767)
GO-CAM causal activity model. Organism: Saccharomyces cerevisiae S288C.

Annotated activities:
- MET7 acts in one-carbon metabolic process [PMID 10775416]
- MET7 has tetrahydrofolylpolyglutamate synthase activity [PMID 10775416]
Other statements:
- MET7 (located in cytoplasm) [PMID 10775416]
- MET7 (located in endoplasmic reticulum) [PMID 26928762]
- MET7 (located in mitochondrion) [PMID 10775416]